EDDP (cpd10135) in ModelSEED biochemistry

formula C14H15O2PS2, charge 0, mass 310.0; SMILES CCOP(=O)(Sc1ccccc1)Sc1ccccc1; InChIKey AWZOLILCOUMRDG-UHFFFAOYSA-N

Synonyms: Edifenphos; O-Ethyl-S,S-diphenyl dithiophosphate

KEGG C14436

Formed in:
- Methadone => EDDP (rxn11866, EC 1.14.14.1)
- EMDP => EDDP (rxn11867, EC 1.14.14.1)